A human gene variant entry

Variations:
* mutations; OmimVar: 611765

Networks:
* Cornified envelope formation (nt06545)

Diseases:
* Autosomal dominant lamellar ichthyosis (H02449)

Name of this variant: ASPRV1 mutation
KEGG variant 151516v1, Homo sapiens
Type: Loss of function
Gene: ASPRV1  retroviral-like aspartic protease 1

References:
* Boyden LM et al. Mutations in ASPRV1 Cause Dominantly Inherited Ichthyosis. Am J Hum Genet 107:158-163 (2020) PMID:32516568
